Fatty acid elongation
Organism: Saccharomyces cerevisiae. WikiPathways WP380.
Classified as: classic metabolic pathway; fatty acid biosynthetic pathway

Fatty acids are essential to all organisms except for archaea; they are major constituents of cellular membranes, and are used for energy storage and for posttranslational protein modifications. Most organisms are capable of synthesizing long chain (C12:0-C16:0) saturated fatty acids de novo. Although the initiation and termination reactions may vary, the cyclic series of chain-lengthening reactions are essentially the same across all organisms. The fatty acid chain, which starts as a 2-carbon chain from acetyl-CoA, is extended two carbons at a time by the addition of an acetyl group from malonyl-CoA. When the final length of the fatty acid is achieved, fatty acid synthesis is terminated. Each cycle of chain elongation involves 5 reactions with the following enzymatic activities: malonyl transferase (EC: 2.3.1.39), ketoacyl synthase (EC: 2.3.1.41), ketoacyl reductase (EC: 1.1.1.100), 3-hydroxyacyl dehydratase (EC: 4.2.1.58, 4.2.1.59, and 4.2.1.61), and enoyl-acyl reductase (EC: 1.3.1.10). In yeast, fatty acid biosynthesis is terminated with the release of fatty acyl-CoAs from fatty acid synthase (FAS), the enzyme complex that carries out de novo fatty acid biosynthesis. Palmitoyl- (C16) and stearoyl-CoA (C18) are the main products in yeast, while myristoyl-CoA (C14) is only produced in small amounts. To synthesize palmitoyl-CoA (C16) one acetyl-CoA and 7 malonyl-CoA molecules are required. The elongation substrate, malonyl-CoA is synthesized from the carboxylation of acetyl-CoA (EC 6.4.1.2) by the biotin-containing enzyme, acetyl-CoA carboxylase (Acc1p). Acetyl-CoA carboxylase is activated by the biotin:apoprotein ligase (Bpl1p).

The yeast FAS complex catalyzes a total of 8 reactions. The alpha subunit(Fas2p) catalyzes 3 reactions, ketoacyl synthase (EC: 2.3.1.41),ketoacyl reductase (EC: 1.1.1.100) and self pantetheinylation and the yeast beta subunit (Fas1p) catalyzes 5 reactions, acetyltransferase (EC 2.3.1.38), malonyl transferase (EC: 2.3.1.39),3-hydroxyacyl dehydratase (EC: 4.2.1.58, 4.2.1.59, and 4.2.1.61),enoyl-acyl reductase (EC: 1.3.1.10), and palmitoyl transferase (EC:2.3.1.-).

FASs are regulated at the transcriptional and translational level as well as posttranslationally. In yeast, FAS is a housekeeping enzyme that is expressed constitutively at a low level, but its expression is also activated by the general yeast transcription factors Rap1, Abf1 and Reb1 and theinositol/choline-responsive transcription factor heterodimer, Ino2p-Ino4p. The coordinate expression of the two subunits also appears to be regulated by Fas1p controlling the expression of FAS2. The FAS subunits are further regulated by proteolytic degradation of excess subunits. While the intact FAS multimeric complex (alpha6beta6) is stable, its individual subunits are rapidly degraded.

Description source: YeastPathways.

Interactions:
- [Fatty acid biosynthesis, initial steps] leads to 2,3,4-saturated fatty acyl-ACP
- 2,3,4-saturated fatty acyl-ACP + malonyl-ACP (H⁺) is converted to 3-oxoacyl-ACP + acyl-carrier protein (CO₂) (catalysed by (FAS2, CEM1))
- 3-oxoacyl-ACP + (NADPH, H⁺) is converted to 3R-3-hydroxyacyl-ACP + NADP+ (catalysed by (OAR1, FAS2))
- 3R-3-hydroxyacyl-ACP is converted to trans-2-enoyl-ACP + H₂O (catalysed by FAS1)
- trans-2-enoyl-ACP + (NADPH, H⁺) is converted to 2,3,4-saturated fatty acyl(n+2)-ACP + NADP+ (catalysed by FAS1)
- 2,3,4-saturated fatty acyl(n+2)-ACP -- 2,3,4-saturated fatty acyl-ACP
- 2,3,4-saturated fatty acyl(n+2)-ACP -- palmitoyl-ACP
- palmitoyl-ACP + coenzyme A is converted to palmitoyl-CoA + ACP (catalysed by FAS1)
- palmitoyl-CoA leads to ([Sphingolipid biosynthesis], [Palmitoleate biosynthesis])
- palmitoyl-CoA + H₂O is converted to palmitate + (coenzyme A, H⁺) (catalysed by 3.1.2.2)

Genes and proteins (4): FAS2, FAS1, CEM1, OAR1

Metabolites: 3R-3-hydroxyacyl-ACP, palmitoyl-ACP, 2,3,4-saturated fatty acyl-ACP, 3-oxoacyl-ACP, CO₂ (ChEBI 16526), H⁺ (ChEBI 15378), NADPH (ChEBI 57783), H₂O (ChEBI 15377), coenzyme A (ChEBI 57287), NADP+ (ChEBI 58349), trans-2-enoyl-ACP, 2,3,4-saturated fatty acyl(n+2)-ACP, palmitoyl-CoA (ChEBI 57379), palmitate (ChEBI 7896)

Linked pathways: Fatty acid biosynthesis, initial steps; Sphingolipid biosynthesis; Palmitoleate biosynthesis
References:
- fatty acid elongation YeastPathways. URL https://pathway.yeastgenome.org/YEAST/NEW-IMAGE?type=PATHWAY&object=FASYN-ELONG2-PWY
- Al-Feel W et al. (1992) Cloning of the yeast FAS3 gene and primary structure of yeast acetyl-CoA carboxylase. Proc Natl Acad Sci U S A. PMID 1350093
- Cronan JE Jr et al. (1995) The gene encoding the biotin-apoprotein ligase of Saccharomyces cerevisiae. FEMS Microbiol Lett. PMID 7649444
- Egner R et al. (1993) Tracing intracellular proteolytic pathways. Proteolysis of fatty acid synthase and other cytoplasmic proteins in the yeast Saccharomyces cerevisiae. J Biol Chem. PMID 8262967
- Fichtlscherer F et al. (2000) A novel function of yeast fatty acid synthase. Subunit alpha is capable of self-pantetheinylation. Eur J Biochem. PMID 10785388
- Knobling A et al. (1975) Malonyl and palmityl transferase-less mutants of the yeast fatty-acid-synthetase complex. Eur J Biochem. PMID 1100391
- Lomakin IB et al. (2007) The crystal structure of yeast fatty acid synthase, a cellular machine with eight active sites working together. Cell. PMID 17448991
- Schüller HJ et al. (1992) Regulatory gene INO4 of yeast phospholipid biosynthesis is positively autoregulated and functions as a transactivator of fatty acid synthase genes FAS1 and FAS2 from Saccharomyces cerevisiae. Nucleic Acids Res. PMID 1461729
- Schüller HJ et al. (1992) Differential proteolytic sensitivity of yeast fatty acid synthetase subunits alpha and beta contributing to a balanced ratio of both fatty acid synthetase components. Eur J Biochem. PMID 1735446
- Schüller HJ et al. (1994) Importance of general regulatory factors Rap1p, Abf1p and Reb1p for the activation of yeast fatty acid synthase genes FAS1 and FAS2. Eur J Biochem. PMID 7925441
- Schwank S et al. (1995) Yeast transcriptional activator INO2 interacts as an Ino2p/Ino4p basic helix-loop-helix heteromeric complex with the inositol/choline-responsive element necessary for expression of phospholipid biosynthetic genes in Saccharomyces cerevisiae. Nucleic Acids Res. PMID 7862526
- Schweizer M et al. (1986) The pentafunctional FAS1 gene of yeast: its nucleotide sequence and order of the catalytic domains. Mol Gen Genet. PMID 3528750
- Stoops JK et al. (1978) The isolation of the two subunits of yeast fatty acid synthetase. Biochem Biophys Res Commun. PMID 365179
- Tehlivets O et al. (2007) Fatty acid synthesis and elongation in yeast. Biochim Biophys Acta. PMID 16950653
- Wenz P et al. (2001) A downstream regulatory element located within the coding sequence mediates autoregulated expression of the yeast fatty acid synthase gene FAS2 by the FAS1 gene product. Nucleic Acids Res. PMID 11713312
- White SW et al. (2005) The structural biology of type II fatty acid biosynthesis. Annu Rev Biochem. PMID 15952903
- Wieland F et al. (1979) Studies on the multi-enzyme complex of yeast fatty-acid synthetase. Reversible dissociation and isolation of two polypeptide chains. Eur J Biochem. PMID 374077